Reaction: diphosphate + N-benzoyl-L-glutamate + H(+) + AMP = benzoate + ATP + L-glutamate
Mass and charge balanced.
Compounds:
- diphosphate (MNXM11; chebi:33019), HO7P2, charge -3, SMILES [H]OP(=O)([O-])OP(=O)([O-])[O-]
- N-benzoyl-L-glutamate (MNXM19685; metacycM:CPD-11846), C12H11NO5, charge -2, SMILES O=C([O-])CC[C@H](NC(=O)C1=CC=CC=C1)C(=O)[O-]
- H(+) (MNXM1; mnx:PROTON), H, charge 1, SMILES [H+]
- AMP (MNXM728294; chebi:456215), C10H12N5O7P, charge -2, SMILES NC1=NC=NC2=C1N=CN2[C@@H]1O[C@H](COP(=O)([O-])[O-])[C@@H](O)[C@H]1O
- benzoate (MNXM217; chebi:16150), C7H5O2, charge -1, SMILES O=C([O-])C1=CC=CC=C1
- ATP (MNXM3; chebi:30616), C10H12N5O13P3, charge -4, SMILES NC1=NC=NC2=C1N=CN2[C@@H]1O[C@H](COP(=O)([O-])OP(=O)([O-])OP(=O)([O-])[O-])[C@@H](O)[C@H]1O
- L-glutamate (MNXM741173; chebi:29985), C5H8NO4, charge -1, SMILES [NH3+][C@@H](CCC(=O)[O-])C(=O)[O-]

The same reaction in each source database:
- MetaCyc: benzoate + L-glutamate + ATP => H+ + N-benzoyl-L-glutamate + AMP + diphosphate
- ModelSEED: ATP + L-Glutamate + Benzoate = PPi + AMP + 2 H+ + BA-Glu

Names: RXN-10886.c
EC numbers: 6.3; 6.3.-.-
Source identifiers: MetaCyc RXN-10886, ModelSEED rxn21193
MetaNetX MNXR116568
